Organism: Homo sapiens
Location: Membrane; Multi-pass membrane protein (Potential)
General function: Involved in calcium ion binding
Domains: C2 (PF00168), PRT_C (PF08372)

Associated metabolites:
Calcium

References:
PMID 14702039, PMID 15489334, PMID 15372022, PMID 15528213

Protein: Multiple C2 and transmembrane domain-containing protein 1 (gene MCTP1, UniProt Q6DN14, HMDBP07790, locus 5q15)